Reaction: 1 2 Diacylglycerol (yeast specific) + 100 CDP-ethanolamine = 100 CMP + Phosphatidylethanolamine (yeast specific)
Not balanced or not checked.

The same reaction in each source database:
- BiGG: CMP C9H12N3O8P + H+ + 0.01 Phosphatidylethanolamine  yeast specific C3740H7244N100O800P100 = 0.01 1 2 Diacylglycerol  yeast specific C3540H6644O500 + CDPethanolamine C11H19N4O11P2

Names: Ethanolaminephosphotransferase (yeast specific)

Source identifiers: BiGG ETHAPT_SC
MetaNetX MNXR142836
